microRNA: hsa-miR-938
Species: Homo sapiens
Database: miRTarBase
Content: experimentally tested microRNA to target interactions; genes are those of the organism named

Repressed targets with strong evidence (1):
- RBM5 (RNA binding motif protein 5): Luciferase reporter assay, Western blotting, Flow cytometry (site UACCGCCUGUCUCUUUAAGGGCA); PMID 31498514

Weak evidence from HITS-CLIP, PMID 19536157 (12):
- OR1L8 (olfactory receptor family 1 subfamily L member 8)
- TXNL4A (thioredoxin like 4A)
- CTC1 (CST telomere replication complex component 1)
- UBD (ubiquitin like modifier D)
- ATP2B4 (ATPase plasma membrane Ca2+ transporting 4)
- CRY2 (cryptochrome circadian regulator 2)
- NT5C (5', 3'-nucleotidase, cytosolic)
- MAPT (microtubule associated protein tau)
- ROBO4 (roundabout guidance receptor 4)
- SLC39A13 (solute carrier family 39 member 13)
- SCAMP2 (secretory carrier membrane protein 2)
- FAM107A (family with sequence similarity 107 member A)

Weak evidence from HITS-CLIP, PMID 23313552 (2):
SPTBN2, ETV3

Weak evidence from HITS-CLIP, PMID 23824327 (14):
- FBXO47 (F-box protein 47)
- RGS6 (regulator of G protein signaling 6)
- ARGFX (arginine-fifty homeobox)
- ARAP1 (ArfGAP with RhoGAP domain, ankyrin repeat and PH domain 1)
- POU2F1 (POU class 2 homeobox 1)
- LHFPL2 (LHFPL tetraspan subfamily member 2)
- THBS2 (thrombospondin 2)
- PRDM1 (PR/SET domain 1)
- ATP2A2 (ATPase sarcoplasmic/endoplasmic reticulum Ca2+ transporting 2)
- MGAT5 (alpha-1,6-mannosylglycoprotein 6-beta-N-acetylglucosaminyltransferase)
- FAM180B (family with sequence similarity 180 member B)
- SLC16A9 (solute carrier family 16 member 9)
- CSE1L (chromosome segregation 1 like)
- MGLL (monoglyceride lipase)

Weak evidence from HITS-CLIP, PMID 28735896 (1):
- ZBTB34 (zinc finger and BTB domain containing 34)

Weak evidence from PAR-CLIP, PMID 20371350 (3):
ADM NUCLEOLIN TRIM10

Weak evidence from PAR-CLIP, PMID 21572407 (6):
CDKN1A, FAM120AOS, H3-5, MRPL18, NPTN, NUBP1

Weak evidence from PAR-CLIP, PMID 22012620 (7):
NOL9, OCIAD1, KCTD10, CYP2C19, TBL1XR1, IRGQ, ADCY7

Weak evidence from PAR-CLIP, PMID 22291592 (2):
RALY ZNF607

Weak evidence from PAR-CLIP, PMID 23446348 (2):
SOCS5, H3-3B

Weak evidence from PAR-CLIP, PMID 23592263 (3):
- ATP2A3 (ATPase sarcoplasmic/endoplasmic reticulum Ca2+ transporting 3)
- IVNS1ABP (influenza virus NS1A binding protein)
- SNRK (SNF related kinase)

Weak evidence from PAR-CLIP, PMID 23708386 (1):
- SPPL3 (signal peptide peptidase like 3)

Weak evidence from PAR-CLIP, PMID 24398324 (1):
VAV3

Weak evidence from PAR-CLIP, PMID 26701625 (3):
NUMBL, FBRS, PEA15

Weak evidence from PAR-CLIP, PMID 27292025 (4):
RAB22A, UHMK1, PDCD4, VOPP1
